Protein sumoylation in Mus musculus (Mouse)

Class: Protein modification

Member: E3 SUMO-protein ligase CBX4, gene Cbx4, UniProt O55187, EC 2.3.2.-
  Location: Nucleus. Nucleus speckle
  Function: E3 SUMO-protein ligase that catalyzes sumoylation of target proteins by promoting the transfer of SUMO from the E2 enzyme to the substrate (PubMed:29539416). Also acts as a histone reader, which specifically recognizes and binds histone H3 trimethylated at 'Lys-9' and 'Lys-27' (H3K9me3 and H3K27me3, respectively) via its chromo domain (PubMed:16537902, PubMed:29539416). Catalyzes sumoylation of HNRNPK, a p53/TP53 transcriptional coactivator, hence indirectly regulates p53/TP53 transcriptional activation resulting in p21/CDKN1A expression (By similarity). Acts as a regulator of brown adipocyte differentiation by mediating sumoylation of PRDM16, thereby preventing PRDM16 ubiquitination and degradation (PubMed:29539416). Monosumoylates ZBTB35 (By similarity). Component of a Polycomb group (PcG) multiprotein PRC1-like complex, a complex class required to maintain the transcriptionally repressive state of many genes, including Hox genes, throughout development (By similarity). PcG PRC1 complex acts via chromatin remodeling and modification of histones; it mediates monoubiquitination of histone H2A 'Lys-119', rendering chromatin heritably changed in its expressibility (By similarity). Plays a role in the lineage differentiation of the germ layers in embryonic development (PubMed:22226355).
  Evidence for the pathway: experimental (PMID:29539416)
Member: E3 SUMO-protein ligase EGR2, gene Egr2, UniProt P08152, EC 2.3.2.-
  Location: Nucleus
  Function: Sequence-specific DNA-binding transcription factor (PubMed:11823429, PubMed:1674431, PubMed:1969796, PubMed:31852952). Plays a role in hindbrain segmentation by regulating the expression of a subset of homeobox containing genes and in Schwann cell myelination by regulating the expression of genes involved in the formation and maintenance of myelin (PubMed:11823429, PubMed:1674431, PubMed:1969796, PubMed:31852952, PubMed:8093858). Binds to two EGR2-consensus sites EGR2A (5'-CTGTAGGAG-3') and EGR2B (5'-ATGTAGGTG-3') in the HOXB3 enhancer and promotes HOXB3 transcriptional activation (PubMed:11823429). Binds to specific DNA sites located in the promoter region of HOXA4, HOXB2 and ERBB2 (PubMed:17938205, PubMed:1969796, PubMed:8093858). Regulates hindbrain segmentation by controlling the expression of Hox genes, such as HOXA4, HOXB3 and HOXB2, and thereby specifying odd and even rhombomeres (PubMed:11823429, PubMed:1674431). Promotes the expression of HOXB3 in the rhombomere r5 and of HOXB3 in r3 and r5 in the hindbrain (PubMed:11823429, PubMed:8093858). Regulates myelination in the peripheral nervous system after birth, possibly by regulating the expression of myelin proteins, such as MPZ, and by promoting the differentiation of Schwann cells (PubMed:10068633, PubMed:7935840). Involved in the development of the jaw openener musculature, probably by playing a role in its innervation through trigeminal motor neurons (PubMed:11509834). May play a role in adipogenesis, possibly by regulating the expression of CEBPB (PubMed:16054051).
  Function: E3 SUMO-protein ligase helping SUMO1 conjugation to its coregulators NAB1 and NAB2, whose sumoylation down-regulates EGR2 transcriptional activity.
Member: Mitochondrial ubiquitin ligase activator of NFKB 1, gene Mul1, UniProt Q8VCM5, EC 2.3.2.27
  S-ubiquitinyl-[E2 ubiquitin-conjugating enzyme]-L-cysteine + [acceptor protein]-L-lysine = [E2 ubiquitin-conjugating enzyme]-L-cysteine + N(6)-ubiquitinyl-[acceptor protein]-L-lysine.
  Location: Mitochondrion outer membrane; Multi-pass membrane protein. Peroxisome
  Function: E3 ubiquitin-protein ligase activity, which accepts ubiquitin from an E2 ubiquitin-conjugating enzyme in the form of a thioester and then directly transfer the ubiquitin to targeted substrates (By similarity). Can ubiquitinate AKT1 preferentially at 'Lys-284' involving 'Lys-48'-linked polyubiquitination and seems to be involved in regulation of Akt signaling by targeting phosphorylated Akt to proteasomal degradation (By similarity). Mediates polyubiquitination of cytoplasmic p53/TP53 at 'Lys-24' which targets TP53 for proteasomal degradation, thus reducing TP53 levels in the cytoplasm and mitochondrion (By similarity). Also involved in antiviral immunity by mediating 'Lys-63'-linked ubiquitination of STING1, promoting production of type I interferon (IFN-alpha and IFN-beta), whitout activating STING1-dependent NF-kappa-B signaling (By similarity). Proposed to preferentially act as a SUMO E3 ligase at physiological concentrations (By similarity). Involved in the modulation of innate immune defense against viruses by inhibiting RIGI-dependent antiviral response (By similarity). Can mediate RIGI sumoylation and disrupt its polyubiquitination (By similarity). Plays a role in the control of mitochondrial morphology by promoting mitochondrial fragmentation, and influences mitochondrial localization (By similarity). Likely to promote mitochondrial fission through negatively regulating the mitochondrial fusion proteins MFN1 and MFN2, acting in a pathway that is parallel to the PRKN/PINK1 regulatory pathway (PubMed:24898855). May also be involved in the sumoylation of the membrane fission protein DNM1L (By similarity). Inhibits cell growth (By similarity). When overexpressed, activates JNK through MAP3K7/TAK1 and induces caspase-dependent apoptosis (By similarity).
  Evidence for the pathway: by similarity
Member: E3 SUMO-protein ligase NSE2, gene Nsmce2, UniProt Q91VT1, EC 2.3.2.-
  Location: Nucleus. Chromosome, telomere. Nucleus, PML body
  Function: E3 SUMO-protein ligase component of the SMC5-SMC6 complex, a complex involved in DNA double-strand break repair by homologous recombination. Is not be required for the stability of the complex. The complex may promote sister chromatid homologous recombination by recruiting the SMC1-SMC3 cohesin complex to double-strand breaks. Acts as an E3 ligase mediating SUMO attachment to various proteins such as SMC6L1 and TSNAX, the shelterin complex subunits TERF1, TERF2, TINF2 and TERF2IP, RAD51AP1, and maybe the cohesin components RAD21 and STAG2. Required for recruitment of telomeres to PML nuclear bodies. Required for sister chromatid cohesion during prometaphase and mitotic progression.
  Evidence for the pathway: by similarity
Member: E3 SUMO-protein ligase PIAS1, gene Pias1, UniProt O88907, EC 2.3.2.27
  S-ubiquitinyl-[E2 ubiquitin-conjugating enzyme]-L-cysteine + [acceptor protein]-L-lysine = [E2 ubiquitin-conjugating enzyme]-L-cysteine + N(6)-ubiquitinyl-[acceptor protein]-L-lysine.
  Location: Nucleus. Nucleus speckle. Nucleus, PML body. Cytoplasm, cytoskeleton
  Function: Functions as an E3-type small ubiquitin-like modifier (SUMO) ligase, stabilizing the interaction between UBE2I and the substrate, and as a SUMO-tethering factor (PubMed:24061474). Catalyzes sumoylation of various proteins, such as CEBPB, MRE11, MTA1, PTK2, PML and ZNF76 (PubMed:24061474). Plays a crucial role as a transcriptional coregulation in various cellular pathways, including the STAT pathway, the p53 pathway and the steroid hormone signaling pathway (By similarity). In vitro, binds A/T-rich DNA (By similarity). The effects of this transcriptional coregulation, transactivation or silencing, may vary depending upon the biological context (By similarity). Mediates sumoylation of MRE11, stabilizing MRE11 on chromatin during end resection (By similarity). Sumoylates PML (at 'Lys-65' and 'Lys-160') and PML-RAR and promotes their ubiquitin-mediated degradation (PubMed:22406621). PIAS1-mediated sumoylation of PML promotes its interaction with CSNK2A1/CK2 which in turn promotes PML phosphorylation and degradation (PubMed:22406621). Enhances the sumoylation of MTA1 and may participate in its paralog-selective sumoylation (By similarity). Plays a dynamic role in adipogenesis by promoting the SUMOylation and degradation of CEBPB (PubMed:24061474). Mediates the nuclear mobility and localization of MSX1 to the nuclear periphery, whereby MSX1 is brought into the proximity of target myoblast differentiation factor genes (PubMed:16600910). Also required for the binding of MSX1 to the core enhancer region in target gene promoter regions, independent of its sumoylation activity (PubMed:16600910). Capable of binding to the core enhancer region TAAT box in the MYOD1 gene promoter (PubMed:16600910).
Member: E3 SUMO-protein ligase PIAS2, gene Pias2, UniProt Q8C5D8, EC 2.3.2.27
  S-ubiquitinyl-[E2 ubiquitin-conjugating enzyme]-L-cysteine + [acceptor protein]-L-lysine = [E2 ubiquitin-conjugating enzyme]-L-cysteine + N(6)-ubiquitinyl-[acceptor protein]-L-lysine.
  Location: Nucleus speckle. Nucleus, PML body. Nucleus
Member: E3 SUMO-protein ligase PIAS3, gene Pias3, UniProt O54714, EC 2.3.2.-
  Location: Cytoplasm. Nucleus. Nucleus speckle
  Function: Functions as an E3-type small ubiquitin-like modifier (SUMO) ligase, stabilizing the interaction between UBE2I and the substrate, and as a SUMO-tethering factor. Plays a crucial role as a transcriptional coregulation in various cellular pathways, including the STAT pathway and the steroid hormone signaling pathway. Repressor of STAT3 signaling via inhibiting STAT3 DNA-binding and suppressing cell growth. Repressor of MITF transcriptional activity. Enhances the sumoylation of MTA1 and may participate in its paralog-selective sumoylation. Sumoylates CCAR2 which promotes its interaction with SIRT1 (By similarity). Diminishes the sumoylation of ZFHX3 by preventing the colocalization of ZFHX3 with SUMO1 in the nucleus (By similarity).
Member: E3 SUMO-protein ligase PIAS4, gene Pias4, UniProt Q9JM05, EC 2.3.2.27
  S-ubiquitinyl-[E2 ubiquitin-conjugating enzyme]-L-cysteine + [acceptor protein]-L-lysine = [E2 ubiquitin-conjugating enzyme]-L-cysteine + N(6)-ubiquitinyl-[acceptor protein]-L-lysine.
  Location: Nucleus, PML body
  Evidence for the pathway: by similarity
Member: E3 SUMO-protein ligase RanBP2, gene Ranbp2, UniProt Q9ERU9, EC 2.3.2.-
  Location: Nucleus. Nucleus membrane. Nucleus, nuclear pore complex. Nucleus envelope
  Function: E3 SUMO-protein ligase which facilitates SUMO1 and SUMO2 conjugation by UBE2I. Involved in transport factor (Ran-GTP, karyopherin)-mediated protein import via the F-G repeat-containing domain which acts as a docking site for substrates. Binds single-stranded RNA (in vitro). May bind DNA. Component of the nuclear export pathway. Specific docking site for the nuclear export factor exportin-1. Inhibits EIF4E-dependent mRNA export. Sumoylates PML at 'Lys-490' which is essential for the proper assembly of PML-NB. Recruits BICD2 to the nuclear envelope and cytoplasmic stacks of nuclear pore complex known as annulate lamellae during G2 phase of cell cycle. Probable inactive PPIase with no peptidyl-prolyl cis-trans isomerase activity.
Member: Probable E3 SUMO-protein ligase RNF212, gene Rnf212, UniProt F6TQD1, EC 2.3.2.-
  Location: Nucleus. Chromosome
  Function: SUMO E3 ligase that acts as a regulator of crossing-over during meiosis: required to couple chromosome synapsis to the formation of crossover-specific recombination complexes. Localizes to recombination sites and stabilizes meiosis-specific recombination factors, such as MutS-gamma complex proteins (MSH4 and MSH5) and TEX11. May mediate sumoylation of target proteins MSH4 and/or MSH5, leading to enhance their binding to recombination sites. Acts as a limiting factor for crossover designation and/or reinforcement and plays an antagonist role with CCNB1IP1/HEI10 in the regulation of meiotic recombination.
Member: SUMO-activating enzyme subunit 1, gene Sae1, UniProt Q9R1T2
  Location: Nucleus
  Function: The heterodimer acts as an E1 ligase for SUMO1, SUMO2, SUMO3, and probably SUMO4. It mediates ATP-dependent activation of SUMO proteins followed by formation of a thioester bond between a SUMO protein and a conserved active site cysteine residue on UBA2/SAE2 (By similarity).
Member: Sentrin-specific protease 6, gene Senp6, UniProt Q6P7W0, EC 3.4.22.-
  Location: Nucleus
  Function: Protease that deconjugates SUMO1, SUMO2 and SUMO3 from targeted proteins. Processes preferentially poly-SUMO2 and poly-SUMO3 chains, but does not efficiently process SUMO1, SUMO2 and SUMO3 precursors. Deconjugates SUMO1 from RXRA, leading to transcriptional activation. Involved in chromosome alignment and spindle assembly, by regulating the kinetochore CENPH-CENPI-CENPK complex. Desumoylates PML and CENPI, protecting them from degradation by the ubiquitin ligase RNF4, which targets polysumoylated proteins for proteasomal degradation. Also desumoylates RPA1, thus preventing recruitment of RAD51 to the DNA damage foci to initiate DNA repair through homologous recombination.
Member: Transcription intermediary factor 1-beta, gene Trim28, UniProt Q62318, EC 2.3.2.27
  S-ubiquitinyl-[E2 ubiquitin-conjugating enzyme]-L-cysteine + [acceptor protein]-L-lysine = [E2 ubiquitin-conjugating enzyme]-L-cysteine + N(6)-ubiquitinyl-[acceptor protein]-L-lysine.
  Location: Nucleus
Member: E3 ubiquitin-protein ligase TRIM38, gene Trim38, UniProt Q5SZ99, EC 2.3.2.27, 2.3.2.-
  S-ubiquitinyl-[E2 ubiquitin-conjugating enzyme]-L-cysteine + [acceptor protein]-L-lysine = [E2 ubiquitin-conjugating enzyme]-L-cysteine + N(6)-ubiquitinyl-[acceptor protein]-L-lysine. PMID:22539786, PMID:26392463
  Location: Cytoplasm
  Evidence for the pathway: experimental (PMID:27637147)
Member: SUMO-activating enzyme subunit 2, gene Uba2, UniProt Q9Z1F9, EC 2.3.2.-
  Location: Cytoplasm. Nucleus
  Function: The heterodimer acts as an E1 ligase for SUMO1, SUMO2, SUMO3, and probably SUMO4. It mediates ATP-dependent activation of SUMO proteins followed by formation of a thioester bond between a SUMO protein and a conserved active site cysteine residue on UBA2/SAE2 (By similarity).
Member: SUMO-conjugating enzyme UBC9, gene Ube2i, UniProt P63280, EC 2.3.2.-
  Location: Nucleus. Cytoplasm
  Function: Accepts the ubiquitin-like proteins SUMO1, SUMO2 and SUMO3 from the UBLE1A-UBLE1B E1 complex and catalyzes their covalent attachment to other proteins with the help of an E3 ligase such as RANBP2, CBX4 and ZNF451. Can catalyze the formation of poly-SUMO chains. Essential for nuclear architecture, chromosome segregation and embryonic viability. Necessary for sumoylation of FOXL2 and KAT5 (By similarity). Sumoylates p53/TP53 at 'Lys-386'. Mediates sumoylation of ERCC6 which is essential for its transcription-coupled nucleotide excision repair activity (By similarity). Sumoylates SHMT1 at 'Lys-32' or 'Lys-33' leading to RAN-dependent nuclear import of SHMT1 (By similarity). Also sumoylates TYMS and DHFR (By similarity).
Member: E3 SUMO-protein ligase ZNF451, gene Znf451, UniProt Q8C0P7, EC 2.3.2.-
  Location: Nucleus. Nucleus, PML body. Nucleus, nucleoplasm
  Function: E3 SUMO-protein ligase; has a preference for SUMO2 and SUMO3 and facilitates UBE2I/UBC9-mediated sumoylation of target proteins. Plays a role in protein SUMO2 modification in response to stress caused by DNA damage and by proteasome inhibitors (in vitro). Required for MCM4 sumoylation. Has no activity with SUMO1 (PubMed:26524493). Preferentially transfers an additional SUMO2 chain onto the SUMO2 consensus site 'Lys-11'. Negatively regulates transcriptional activation mediated by the SMAD4 complex in response to TGF-beta signaling. Inhibits EP300-mediated acetylation of histone H3 at 'Lys-9'. Plays a role in regulating the transcription of AR targets (By similarity).
  Evidence for the pathway: experimental (PMID:26524493)
